Target: GARS1
Organism: Homo sapiens
Identifier: P41250
Protein name: Glycine--tRNA ligase

Regulation collected from pathway and interaction resources:
ATF4 (Cyclic AMP-dependent transcription factor ATF-4) induces transcription of GARS1 [ReMap, SIGNOR, DoRothEA confidence D; PMID 33384352]
QRICH1 (Transcriptional regulator QRICH1) induces transcription of GARS1 [SIGNOR; PMID 33384352]
Small molecules without a cited paper, each acts on GARS1: 5311, 5352062, 6918638, 6918837 [CancerDrugsDB]
Binding partners, no direction known: CELSR2 [HPRD, SPIKE; PMID 16169070]; EEF1D [HPRD, Lit-BM-17; PMID 11829477]; GARS1 [DIP, HINT, IntAct; PMID 17545306, 17595294, 27261259]; IARS1 [BioGRID, HPRD; PMID 8816763]

Intercellular roles and location: extracellular, intracellular, secreted